Ortholog: NifU-like protein
KEGG ortholog K13819

[Functional classification]
- KEGG Orthology (KO) > Not Included in Pathway or Brite > Unclassified: metabolism > Energy metabolism

[Cross-references]
- COG: COG0694 COG0822
